Organism: Homo sapiens
Source: UniProt location, location

Members (10):
ANTXR1, ARF6, GAP43, HLA-G, ITGA3, MYO10, NF2, PALM, PDPN, VASP

Category: Filopodium membrane